Gentamicins (part 3 of 5)
Rattus norvegicus, Comparative Toxicogenomics Database, MeSH D005839

- Aqp2 (PMID 12969435)
- Bcl2 (PMID 19698708)
- Bcl2l1 (PMID 17132701)
- Capn2 (PMID 17567590)
- Epo (PMID 1982298)
- Ngf (PMID 15033597)
- Pth1r (PMID 15728788)
- Slc12a1 (PMID 16850027)
- Slc22a2 (PMID 29460972)
- Trpv5 (PMID 34350654)
- Tsg101 (PMID 25339697)
- Vdr (PMID 30458643)

Gentamicins affects the expression of mRNA:
- Abcg2, Adcy9, Adtrp, Ager, B3gnt7, Ccdc120, Csnk1g1, Cspg5, Cth, Dclk2, Ddx25, Dgat2, Dido1, Dlx3, Dock5, Dok4, Efna2, Foxn3, Gata2, Grin3b, Gsto2, Hsf4, Id2, Il17rd, Inpp5j, Itgb8, Jag2, Lef1, Mamdc4, Mis18a, Nnat, Polr2i, Prickle2, Prrt2, Ptgr3, Ptpru, Rasl10a, RGD1309362, Rnf112, S1pr5, Samd11, Sgsm1, Slc4a2, Smad9, Sult6b2, Syne1, Tgif2, Tmem119, Uqcc2, Wnt11, Zc3h4, Zfhx2, Zfp449, Zfp579, ZSCAN29 (PMID 33387578)
- Cyp3a23-3a1, Havcr1, Spp1, Ugt1a9 (PMID 20623750)
- Bax, Bcl2 (PMID 26779593)
- Ccl2, Il1b (PMID 25051504)
- Ccn1, Jun (PMID 18289764)
- Slc22a2 (PMID 22005293)

Gentamicins results in increased secretion of protein:
- B2m, Clu, Cst3, Havcr1, Lcn2, Timp1, Vegfa (PMID 20816719)
- Aqp1, Pdcd6ip, Tsg101 (PMID 25339697)
- Ckm (PMID 38056816)

Gentamicins results in increased activity of protein:
- Casp3, Casp8, Casp9 (PMID 17132701)
- Mpo, Parp1 (PMID 11470263)
- Cat (PMID 17202664)
- Mapk8 (PMID 20074632)
- Smpd2 (PMID 24798086)

Gentamicins results in decreased activity of protein:
- Cat (PMID 16671961)
- Gsr (PMID 22526374)
- Pgd (PMID 15558954)
- Pla1a (PMID 8830663)
- Sod2 (PMID 11033412)

Gentamicins affects the expression of protein:
- Kcnj1, Slc12a3, Slc9a3 (PMID 16850027)
- Slc47a1 (PMID 29460972)

Gentamicins results in increased phosphorylation of protein:
- Mapk1, Mapk3 (PMID 34350654)
- Mapk8 (PMID 16401625)
- Rela (PMID 30368989)

Gentamicins results in increased cleavage of protein:
- Casp3 (PMID 19491382)
- Nos2 (PMID 22526374)

Gentamicins affects the secretion of protein:
- Aqp2 (PMID 25339697)

Gentamicins affects the localization of protein:
- Timp1 (PMID 20118187)

Interactions in context:
- [Ampicillin co-treated with Neomycin co-treated with Gentamicins co-treated with Metronidazole co-treated with Vancomycin] results in increased expression of ACAT2 protein (PMID 30545405)
- [Ampicillin co-treated with Neomycin co-treated with Gentamicins co-treated with Metronidazole co-treated with Vancomycin] results in increased expression of ACAT2L1 protein (PMID 30545405)
- [Ampicillin co-treated with Neomycin co-treated with Gentamicins co-treated with Metronidazole co-treated with Vancomycin] results in increased expression of ACE2 protein (PMID 30545405)
- [Ampicillin co-treated with Neomycin co-treated with Gentamicins co-treated with Metronidazole co-treated with Vancomycin] results in increased expression of AHSG protein (PMID 30545405)
- Celecoxib inhibits the reaction [Gentamicins results in decreased expression of ALB protein] (PMID 31628940)
- [Ampicillin co-treated with Neomycin co-treated with Gentamicins co-treated with Metronidazole co-treated with Vancomycin] results in increased expression of ALDOA protein (PMID 30545405)
- [Ampicillin co-treated with Neomycin co-treated with Gentamicins co-treated with Metronidazole co-treated with Vancomycin] results in increased expression of ALDOB protein (PMID 30545405)
- [Ampicillin co-treated with Neomycin co-treated with Gentamicins co-treated with Metronidazole co-treated with Vancomycin] results in decreased expression of AMY2A3 protein (PMID 30545405)
- Glycyrrhizic Acid inhibits the reaction [Gentamicins results in decreased expression of AQP2 protein] (PMID 12969435)
- [Ampicillin co-treated with Neomycin co-treated with Gentamicins co-treated with Metronidazole co-treated with Vancomycin] results in decreased expression of ARG2 protein (PMID 30545405)
- [Ampicillin co-treated with Neomycin co-treated with Gentamicins co-treated with Metronidazole co-treated with Vancomycin] results in increased expression of ARPC3 protein (PMID 30545405)
- [Ampicillin co-treated with Neomycin co-treated with Gentamicins co-treated with Metronidazole co-treated with Vancomycin] results in decreased expression of ASAH1 protein (PMID 30545405)
- [Ampicillin co-treated with Neomycin co-treated with Gentamicins co-treated with Metronidazole co-treated with Vancomycin] results in increased expression of ATP1A1 protein (PMID 30545405)
- [Ampicillin co-treated with Neomycin co-treated with Gentamicins co-treated with Metronidazole co-treated with Vancomycin] results in increased expression of ATP2A3 protein (PMID 30545405)
- [Ampicillin co-treated with Neomycin co-treated with Gentamicins co-treated with Metronidazole co-treated with Vancomycin] results in increased expression of ATP5MF protein (PMID 30545405)
- [Ampicillin co-treated with Neomycin co-treated with Gentamicins co-treated with Metronidazole co-treated with Vancomycin] results in increased expression of ATP5PD protein (PMID 30545405)
- [Ampicillin co-treated with Neomycin co-treated with Gentamicins co-treated with Metronidazole co-treated with Vancomycin] results in increased expression of ATP5PF protein (PMID 30545405)
- Sodium Fluoride inhibits the reaction [Gentamicins results in increased expression of B2M protein] (PMID 26779593)
- [Ampicillin co-treated with Neomycin co-treated with Gentamicins co-treated with Metronidazole co-treated with Vancomycin] results in increased expression of B3GALT5 protein (PMID 30545405)
- Amlodipine inhibits the reaction [Gentamicins results in increased expression of BAX protein] (PMID 19698708)
- Curcumin inhibits the reaction [Gentamicins results in increased expression of BAX mRNA] (PMID 38056816)
- Melatonin inhibits the reaction [Gentamicins results in increased expression of BAX protein] (PMID 22526374)
- Nifedipine inhibits the reaction [Gentamicins results in increased expression of BAX protein] (PMID 19698708)
- Nitrendipine promotes the reaction [Gentamicins results in increased expression of BAX protein] (PMID 19698708)
- Sodium Fluoride affects the reaction [Gentamicins affects the expression of BAX mRNA] (PMID 26779593)
- Amlodipine inhibits the reaction [Gentamicins results in decreased expression of BCL2 protein] (PMID 19698708)
- Curcumin inhibits the reaction [Gentamicins results in decreased expression of BCL2 mRNA] (PMID 38056816)
- Nifedipine inhibits the reaction [Gentamicins results in decreased expression of BCL2 protein] (PMID 19698708)
- Nitrendipine promotes the reaction [Gentamicins results in decreased expression of BCL2 protein] (PMID 19698708)
- Sodium Fluoride affects the reaction [Gentamicins affects the expression of BCL2 mRNA] (PMID 26779593)
- Carnitine inhibits the reaction [Gentamicins results in decreased expression of BCL2L1 protein] (PMID 19491382)
- Gentamicins results in increased expression of and results in increased localization of BCL2L1 protein (PMID 18842672)
- HMOX1 protein promotes the reaction [Gentamicins results in increased expression of BCL2L1 protein] (PMID 18842672)
- tetramethylpyrazine inhibits the reaction [Gentamicins results in decreased expression of BCL2L1 protein] (PMID 17132701)
- Gentamicins results in increased cleavage of and results in increased activity of CASP12 protein (PMID 17567590)
- [candesartan co-treated with epigallocatechin gallate] inhibits the reaction [Gentamicins results in increased expression of CASP3 protein] (PMID 30368989)
- candesartan inhibits the reaction [Gentamicins results in increased expression of CASP3 protein] (PMID 30368989)
- Carnitine inhibits the reaction [Gentamicins results in increased cleavage of CASP3 protein] (PMID 19491382)
- Celecoxib inhibits the reaction [Gentamicins results in increased expression of CASP3 protein] (PMID 31628940)
- CTF1 protein inhibits the reaction [[Diatrizoate Meglumine co-treated with Gentamicins] results in increased cleavage of CASP3 protein] (PMID 23335628)
- [Diatrizoate Meglumine co-treated with Gentamicins] results in increased cleavage of CASP3 protein (PMID 23335628)
- epigallocatechin gallate inhibits the reaction [Gentamicins results in increased expression of CASP3 protein] (PMID 30368989)
- Gentamicins inhibits the reaction [lipoxin A4 results in increased expression of CASP3 protein] (PMID 36057361)
- Gentamicins results in increased cleavage of and results in increased activity of CASP3 protein (PMID 18842672)
- [KNG1 protein co-treated with KLK1] inhibits the reaction [Gentamicins results in increased activity of CASP3 protein] (PMID 8160791)
- Melatonin inhibits the reaction [Gentamicins results in increased cleavage of CASP3 protein] (PMID 22526374)
- Sodium Fluoride inhibits the reaction [Gentamicins results in increased expression of CASP3 protein] (PMID 26779593)
- tetramethylpyrazine inhibits the reaction [Gentamicins results in increased activity of CASP3 protein] (PMID 17132701)
- tetramethylpyrazine inhibits the reaction [Gentamicins results in increased activity of CASP8 protein] (PMID 17132701)
- tetramethylpyrazine inhibits the reaction [TNF protein promotes the reaction [Gentamicins results in increased expression of CASP8 protein]] (PMID 17132701)
- TNF protein promotes the reaction [Gentamicins results in increased expression of CASP8 protein] (PMID 17132701)
- Gentamicins results in increased cleavage of and results in increased activity of CASP9 protein (PMID 18842672)
- tetramethylpyrazine inhibits the reaction [Gentamicins results in increased activity of CASP9 protein] (PMID 17132701)
- CAT protein inhibits the reaction [Gentamicins results in increased phosphorylation of and results in increased activity of MAPK8 protein] (PMID 15936777)
- Gentamicins results in decreased expression of and results in decreased activity of CAT protein (PMID 11033412)
- Melatonin inhibits the reaction [Gentamicins results in decreased activity of CAT protein] (PMID 22526374)
- Resveratrol inhibits the reaction [Gentamicins results in increased activity of CAT protein] (PMID 17202664)
- KLK1 protein inhibits the reaction [Gentamicins results in increased expression of CCL2 protein] (PMID 16401625)
- Gentamicins results in increased expression of and results in increased activity of CFTR protein mutant form (PMID 17290305)
- [Gentamicins results in increased expression of and results in increased activity of CFTR protein mutant form] which results in increased export of Chlorides (PMID 17290305)
- Curcumin inhibits the reaction [Gentamicins results in increased secretion of CKM protein] (PMID 38056816)
- [Ampicillin co-treated with Neomycin co-treated with Gentamicins co-treated with Metronidazole co-treated with Vancomycin] results in increased expression of CLCA4 protein (PMID 30545405)
- [Ampicillin co-treated with Neomycin co-treated with Gentamicins co-treated with Metronidazole co-treated with Vancomycin] results in increased expression of CLDN7 protein (PMID 30545405)
- HNF1A protein affects the reaction [Gentamicins results in decreased expression of CLTRN mRNA] (PMID 18656965)
- HNF1B protein affects the reaction [Gentamicins results in decreased expression of CLTRN mRNA] (PMID 18656965)
- Sodium Fluoride inhibits the reaction [Gentamicins results in increased expression of CLU mRNA] (PMID 26779593)
- Sodium Fluoride inhibits the reaction [Gentamicins results in increased expression of CLU protein] (PMID 26779593)
- [Ampicillin co-treated with Neomycin co-treated with Gentamicins co-treated with Metronidazole co-treated with Vancomycin] results in decreased expression of CMBL protein (PMID 30545405)
- [Ampicillin co-treated with Neomycin co-treated with Gentamicins co-treated with Metronidazole co-treated with Vancomycin] results in increased expression of CNDP2 protein (PMID 30545405)
- [Ampicillin co-treated with Neomycin co-treated with Gentamicins co-treated with Metronidazole co-treated with Vancomycin] results in increased expression of COX5A protein (PMID 30545405)
- [Ampicillin co-treated with Neomycin co-treated with Gentamicins co-treated with Metronidazole co-treated with Vancomycin] results in increased expression of COX6B1 protein (PMID 30545405)
- [Ampicillin co-treated with Neomycin co-treated with Gentamicins co-treated with Metronidazole co-treated with Vancomycin] results in increased expression of COX6C2 protein (PMID 30545405)
- [Ampicillin co-treated with Neomycin co-treated with Gentamicins co-treated with Metronidazole co-treated with Vancomycin] results in increased expression of COX7A2 protein (PMID 30545405)
- Sodium Fluoride inhibits the reaction [Gentamicins results in increased expression of CST3 protein] (PMID 26779593)
- CTF1 protein inhibits the reaction [[Diatrizoate Meglumine co-treated with Gentamicins] results in increased expression of HAVCR1 protein] (PMID 23335628)
- CTF1 protein inhibits the reaction [[Diatrizoate Meglumine co-treated with Gentamicins] results in increased expression of SERPINE1 protein] (PMID 23335628)
- [Ampicillin co-treated with Neomycin co-treated with Gentamicins co-treated with Metronidazole co-treated with Vancomycin] results in decreased expression of CTSA protein (PMID 30545405)
- [Ampicillin co-treated with Neomycin co-treated with Gentamicins co-treated with Metronidazole co-treated with Vancomycin] results in decreased expression of CYP1A2 mRNA (PMID 30545405)
- [Ampicillin co-treated with Neomycin co-treated with Gentamicins co-treated with Metronidazole co-treated with Vancomycin] results in decreased expression of CYP2C11 mRNA (PMID 30545405)
- [Ampicillin co-treated with Neomycin co-treated with Gentamicins co-treated with Metronidazole co-treated with Vancomycin] results in decreased expression of CYP2D2 mRNA (PMID 30545405)
- [Ampicillin co-treated with Neomycin co-treated with Gentamicins co-treated with Metronidazole co-treated with Vancomycin] results in decreased expression of CYP2E1 mRNA (PMID 30545405)
- [Ampicillin co-treated with Neomycin co-treated with Gentamicins co-treated with Metronidazole co-treated with Vancomycin] results in decreased expression of CYP3A2 mRNA (PMID 30545405)
- Curcumin inhibits the reaction [Gentamicins results in increased expression of DES mRNA] (PMID 38056816)
- [Gentamicins results in increased expression of EDNRB protein] which results in increased abundance of Nitrites (PMID 15200423)
- [Ampicillin co-treated with Neomycin co-treated with Gentamicins co-treated with Metronidazole co-treated with Vancomycin] results in increased expression of EPCAM protein (PMID 30545405)
- EPO protein results in decreased susceptibility to Gentamicins (PMID 16467726)
- [Ampicillin co-treated with Neomycin co-treated with Gentamicins co-treated with Metronidazole co-treated with Vancomycin] results in increased expression of ETFA protein (PMID 30545405)
- [Ampicillin co-treated with Neomycin co-treated with Gentamicins co-treated with Metronidazole co-treated with Vancomycin] results in increased expression of EZR protein (PMID 30545405)
- Curcumin inhibits the reaction [Gentamicins results in increased expression of FABP3 mRNA] (PMID 38056816)
- acetovanillone inhibits the reaction [Gentamicins results in increased expression of FAS protein] (PMID 28116922)
- Gentamicins results in increased activity of [JUN protein binds to FOS protein] (PMID 16338090)
- [Ampicillin co-treated with Neomycin co-treated with Gentamicins co-treated with Metronidazole co-treated with Vancomycin] results in increased expression of GFPT2 protein (PMID 30545405)
- [Ampicillin co-treated with Neomycin co-treated with Gentamicins co-treated with Metronidazole co-treated with Vancomycin] results in increased expression of GIPC2 protein (PMID 30545405)
- [Ampicillin co-treated with Neomycin co-treated with Gentamicins co-treated with Metronidazole co-treated with Vancomycin] results in increased expression of GNG12 protein (PMID 30545405)
- [Ampicillin co-treated with Neomycin co-treated with Gentamicins co-treated with Metronidazole co-treated with Vancomycin] results in decreased expression of GPX1 protein (PMID 30545405)
- Melatonin inhibits the reaction [Gentamicins results in decreased activity of GSR protein] (PMID 22526374)
- [Ampicillin co-treated with Neomycin co-treated with Gentamicins co-treated with Metronidazole co-treated with Vancomycin] results in decreased expression of GSTA3 mRNA (PMID 30545405)
- [Ampicillin co-treated with Neomycin co-treated with Gentamicins co-treated with Metronidazole co-treated with Vancomycin] results in decreased expression of GSTM2 mRNA (PMID 30545405)
- Curcumin inhibits the reaction [Gentamicins results in increased expression of HAVCR1 mRNA] (PMID 38056816)
- [Diatrizoate Meglumine co-treated with Gentamicins] results in increased expression of HAVCR1 protein (PMID 23335628)
- Gentamicins results in increased expression of and results in increased secretion of HAVCR1 protein (PMID 19349640)
- Sodium Fluoride inhibits the reaction [Gentamicins results in increased expression of HAVCR1 mRNA] (PMID 26779593)
- Sodium Fluoride inhibits the reaction [Gentamicins results in increased expression of HAVCR1 protein] (PMID 26779593)
- Gentamicins results in increased expression of and results in increased localization of HAX1 protein (PMID 18842672)
- [Ampicillin co-treated with Neomycin co-treated with Gentamicins co-treated with Metronidazole co-treated with Vancomycin] results in decreased expression of HEXB protein (PMID 30545405)
- [Gentamicins co-treated with cobaltous chloride] results in increased expression of HIF1A protein (PMID 23145036)
- Curcumin inhibits the reaction [Gentamicins results in increased expression of HMOX1 mRNA] (PMID 38056816)
- HMOX1 protein results in decreased susceptibility to Gentamicins (PMID 18842672)
- [Gentamicins results in decreased expression of HNF1A mRNA] which results in decreased expression of SLC5A1 mRNA (PMID 18656965)
- [Gentamicins results in decreased expression of HNF1A mRNA] which results in decreased expression of SLC5A2 mRNA (PMID 18656965)
- [Ampicillin co-treated with Neomycin co-treated with Gentamicins co-treated with Metronidazole co-treated with Vancomycin] results in increased expression of HNRNPH2 protein (PMID 30545405)
- [Ampicillin co-treated with Neomycin co-treated with Gentamicins co-treated with Metronidazole co-treated with Vancomycin] results in increased expression of HP protein (PMID 30545405)
- [geldanamycin results in increased expression of HSPA1A protein] which results in decreased susceptibility to Gentamicins (PMID 19723345)
- Gentamicins inhibits the reaction [lipoxin A4 results in increased expression of ICAM1 protein] (PMID 36057361)
- icatibant inhibits the reaction [KLK1 protein inhibits the reaction [Gentamicins results in increased expression of ICAM1 protein]] (PMID 16401625)
- KLK1 protein inhibits the reaction [Gentamicins results in increased expression of ICAM1 protein] (PMID 16401625)
- [Ampicillin co-treated with Neomycin co-treated with Gentamicins co-treated with Metronidazole co-treated with Vancomycin] results in increased expression of IGHM protein (PMID 30545405)
- [candesartan co-treated with epigallocatechin gallate] inhibits the reaction [Gentamicins results in increased expression of IL1B protein] (PMID 30368989)
- candesartan inhibits the reaction [Gentamicins results in increased expression of IL1B protein] (PMID 30368989)
- epigallocatechin gallate inhibits the reaction [Gentamicins results in increased expression of IL1B protein] (PMID 30368989)
- Curcumin inhibits the reaction [Gentamicins results in increased expression of KEAP1 mRNA] (PMID 38056816)
- icatibant inhibits the reaction [KLK1 protein inhibits the reaction [Gentamicins results in increased expression of TGFB1 protein]] (PMID 16401625)
- icatibant inhibits the reaction [KLK1 protein inhibits the reaction [Gentamicins results in increased phosphorylation of MAPK8 protein]] (PMID 16401625)
- KLK1 protein inhibits the reaction [Gentamicins results in decreased abundance of Nitric Oxide] (PMID 16401625)
- KLK1 protein inhibits the reaction [Gentamicins results in increased expression of TGFB1 protein] (PMID 16401625)
- KLK1 protein inhibits the reaction [Gentamicins results in increased phosphorylation of MAPK8 protein] (PMID 16401625)
- KLK1 protein results in decreased susceptibility to Gentamicins (PMID 16401625)
- [Ampicillin co-treated with Neomycin co-treated with Gentamicins co-treated with Metronidazole co-treated with Vancomycin] results in increased expression of KRT16 protein (PMID 30545405)
- Curcumin inhibits the reaction [Gentamicins results in increased expression of LCN2 mRNA] (PMID 38056816)
- Gentamicins results in increased expression of and results in increased export of LCN2 protein (PMID 32110797)
- Gentamicins results in increased expression of and results in increased secretion of LCN2 protein (PMID 19349640)
- Curcumin inhibits the reaction [Gentamicins results in increased expression of LDHA protein] (PMID 38056816)
- Sodium Fluoride inhibits the reaction [Gentamicins results in increased expression of LRP2 protein] (PMID 26779593)
- [Ampicillin co-treated with Neomycin co-treated with Gentamicins co-treated with Metronidazole co-treated with Vancomycin] results in increased expression of LYZ2 protein (PMID 30545405)
- [Ampicillin co-treated with Neomycin co-treated with Gentamicins co-treated with Metronidazole co-treated with Vancomycin] results in increased expression of MAP1 protein (PMID 30545405)
- [Ampicillin co-treated with Neomycin co-treated with Gentamicins co-treated with Metronidazole co-treated with Vancomycin] results in increased expression of MAPK3 protein (PMID 30545405)
- Estradiol inhibits the reaction [Gentamicins results in increased activity of MAPK8 protein] (PMID 20074632)
- Gentamicins results in increased phosphorylation of and results in increased activity of MAPK8 protein (PMID 15936777)
- Verapamil inhibits the reaction [Gentamicins results in increased phosphorylation of and results in increased activity of MAPK8 protein] (PMID 15936777)
- Gentamicins inhibits the reaction [lipoxin A4 results in increased phosphorylation of MAPK9 protein] (PMID 36057361)
- Gentamicins results in decreased expression of and results in decreased secretion of MIR122 mRNA (PMID 30682439)
- Gentamicins results in decreased expression of and results in decreased secretion of MIR143 mRNA (PMID 30682439)
- Acetylcysteine inhibits the reaction [Gentamicins results in increased activity of MPO protein] (PMID 11470263)
- Celecoxib inhibits the reaction [Gentamicins results in increased expression of MPO protein] (PMID 31628940)
- POMC protein inhibits the reaction [Gentamicins results in increased activity of MPO protein] (PMID 17216604)
- Curcumin inhibits the reaction [Gentamicins results in increased expression of MYBPC3 mRNA] (PMID 38056816)
- [Ampicillin co-treated with Neomycin co-treated with Gentamicins co-treated with Metronidazole co-treated with Vancomycin] results in increased expression of MYH14 protein (PMID 30545405)
- [Ampicillin co-treated with Neomycin co-treated with Gentamicins co-treated with Metronidazole co-treated with Vancomycin] results in increased expression of NDUFA13 protein (PMID 30545405)
- [Ampicillin co-treated with Neomycin co-treated with Gentamicins co-treated with Metronidazole co-treated with Vancomycin] results in increased expression of NDUFAB1 protein (PMID 30545405)
- Curcumin inhibits the reaction [Gentamicins results in increased expression of NES mRNA] (PMID 38056816)
- Cholecalciferol inhibits the reaction [Gentamicins results in decreased expression of NFE2L2 mRNA] (PMID 30458643)
- Curcumin inhibits the reaction [Gentamicins results in decreased expression of NFE2L2 mRNA] (PMID 38056816)
- Cholecalciferol inhibits the reaction [Gentamicins results in increased expression of NOS2 protein] (PMID 30458643)
- Curcumin inhibits the reaction [Gentamicins results in increased expression of NOS2 protein] (PMID 38056816)
- [Gentamicins results in increased expression of NOS2 protein] which results in increased abundance of Nitric Oxide (PMID 17312373)
- Melatonin inhibits the reaction [Gentamicins results in increased expression of NOS2 protein] (PMID 22526374)
- pyrrolidine dithiocarbamic acid inhibits the reaction [Gentamicins results in increased expression of NOS2 protein] (PMID 16925772)
- Sulfasalazine inhibits the reaction [Gentamicins results in increased expression of NOS2 protein] (PMID 16925772)
- [Ampicillin co-treated with Neomycin co-treated with Gentamicins co-treated with Metronidazole co-treated with Vancomycin] results in decreased expression of NPC2 protein (PMID 30545405)
- Acetylcysteine inhibits the reaction [Gentamicins results in increased activity of PARP1 protein] (PMID 11470263)
- [Ampicillin co-treated with Neomycin co-treated with Gentamicins co-treated with Metronidazole co-treated with Vancomycin] results in decreased expression of PDXK protein (PMID 30545405)
- [Ampicillin co-treated with Neomycin co-treated with Gentamicins co-treated with Metronidazole co-treated with Vancomycin] results in increased expression of PFN1 protein (PMID 30545405)
- [Ampicillin co-treated with Neomycin co-treated with Gentamicins co-treated with Metronidazole co-treated with Vancomycin] results in increased expression of PGAM1 protein (PMID 30545405)
- [Ampicillin co-treated with Neomycin co-treated with Gentamicins co-treated with Metronidazole co-treated with Vancomycin] results in increased expression of PMM2 protein (PMID 30545405)
- PPARA protein promotes the reaction [Carnitine results in decreased susceptibility to Gentamicins] (PMID 19491382)
- [Ampicillin co-treated with Neomycin co-treated with Gentamicins co-treated with Metronidazole co-treated with Vancomycin] results in increased expression of PPP1CA protein (PMID 30545405)
- [Ampicillin co-treated with Neomycin co-treated with Gentamicins co-treated with Metronidazole co-treated with Vancomycin] results in increased expression of PPP1CB protein (PMID 30545405)
- [Ampicillin co-treated with Neomycin co-treated with Gentamicins co-treated with Metronidazole co-treated with Vancomycin] results in increased expression of PPP1CC protein (PMID 30545405)
- [Ampicillin co-treated with Neomycin co-treated with Gentamicins co-treated with Metronidazole co-treated with Vancomycin] results in decreased expression of PSMA3 protein (PMID 30545405)
- Celecoxib inhibits the reaction [Gentamicins results in increased expression of PTGS2 protein] (PMID 31628940)
- Curcumin inhibits the reaction [Gentamicins results in increased expression of PTGS2 protein] (PMID 38056816)
- Losartan inhibits the reaction [Gentamicins results in decreased expression of PTH1R protein] (PMID 15728788)
- Losartan inhibits the reaction [Gentamicins results in increased expression of PTHLH protein] (PMID 15728788)
- [Ampicillin co-treated with Neomycin co-treated with Gentamicins co-treated with Metronidazole co-treated with Vancomycin] results in decreased expression of RALB protein (PMID 30545405)
- [Ampicillin co-treated with Neomycin co-treated with Gentamicins co-treated with Metronidazole co-treated with Vancomycin] results in increased expression of RAN protein (PMID 30545405)
- [candesartan co-treated with epigallocatechin gallate] inhibits the reaction [Gentamicins results in increased phosphorylation of RELA protein] (PMID 30368989)
- candesartan inhibits the reaction [Gentamicins results in increased phosphorylation of RELA protein] (PMID 30368989)
- Celecoxib inhibits the reaction [Gentamicins results in increased expression of RELA protein] (PMID 31628940)
- Cholecalciferol inhibits the reaction [Gentamicins results in increased expression of RELA mRNA] (PMID 30458643)
- Cholecalciferol inhibits the reaction [Gentamicins results in increased expression of RELA protein] (PMID 30458643)
- Curcumin inhibits the reaction [Gentamicins results in increased expression of RELA mRNA] (PMID 38056816)
- epigallocatechin gallate inhibits the reaction [Gentamicins results in increased phosphorylation of RELA protein] (PMID 30368989)
- Gentamicins results in increased expression of and results in increased localization of RELA protein (PMID 18842672)
- Melatonin inhibits the reaction [Gentamicins results in increased expression of RELA protein] (PMID 22526374)
- pyrrolidine dithiocarbamic acid inhibits the reaction [Gentamicins results in increased expression of RELA protein] (PMID 16925772)
- Sulfasalazine inhibits the reaction [Gentamicins results in increased expression of RELA protein] (PMID 16925772)
- [Ampicillin co-treated with Neomycin co-treated with Gentamicins co-treated with Metronidazole co-treated with Vancomycin] results in decreased expression of RIDA protein (PMID 30545405)
- [Ampicillin co-treated with Neomycin co-treated with Gentamicins co-treated with Metronidazole co-treated with Vancomycin] results in increased expression of RPL30 protein (PMID 30545405)
- [Ampicillin co-treated with Neomycin co-treated with Gentamicins co-treated with Metronidazole co-treated with Vancomycin] results in increased expression of RPN2 protein (PMID 30545405)
- [Ampicillin co-treated with Neomycin co-treated with Gentamicins co-treated with Metronidazole co-treated with Vancomycin] results in increased expression of RPS23 protein (PMID 30545405)
- [Ampicillin co-treated with Neomycin co-treated with Gentamicins co-treated with Metronidazole co-treated with Vancomycin] results in increased expression of RPS27L protein (PMID 30545405)
- [Ampicillin co-treated with Neomycin co-treated with Gentamicins co-treated with Metronidazole co-treated with Vancomycin] results in decreased expression of RT1-DMB protein (PMID 30545405)
- [Ampicillin co-treated with Neomycin co-treated with Gentamicins co-treated with Metronidazole co-treated with Vancomycin] results in increased expression of S100A10 protein (PMID 30545405)
